Organism: Bos taurus
Type: enzyme
General function: Involved in protein binding

Associated metabolites
Zinc

Protein: ARHGEF2 protein (gene ARHGEF2, UniProt A6H6Z8, BMDBP02487)